Organism: Mycobacterium smegmatis str. MC2 155
Source: RegPrecise 3
Regulator type: RNA regulatory element
Size: 1 genes in 1 operons
Method: comparative genomics reconstruction; positions are relative to the first gene's start codon

Regulated operons:
Operon MSMEG_5646
  Element: CCGCGCTTCGTTAGG... at -404 (score 130)
  MSMEG_5646: hypothetical protein

Regulon: ykoK regulon
Biological process: Magnesium homeostasis
Effector: Magnesium ion, (Mg2+)
Regulator family: RF00380
Regulog: ykoK - Mycobacteriaceae
